Organism: Salmonella typhi

Sub-pathway: ppGpp from GTP
Step 2 of 2: Guanosine-5'-triphosphate,3'-diphosphate pyrophosphatase, gene gppA (STY3641), UniProt P0A268, EC 3.6.1.40
  guanosine 3'-diphosphate 5'-triphosphate + H2O = guanosine 3',5'-bis(diphosphate) + phosphate + H(+) [RHEA:13073]
  Evidence for the pathway: by sequence model

Pathway: ppGpp biosynthesis (purine metabolism) in Salmonella typhi.
